Notch1-p56lck-PI3K complex

Organism: Homo sapiens

Subunits
Tyrosine-protein kinase Lck (LCK, UniProt P06239), EC 2.7.10.2. Tyrosine kinase that plays an essential role for the selection and maturation of developing T-cell in the thymus and in mature T-cell function. Is constitutively associated with the cytoplasmic portions of the CD4 and CD8 surface receptors and plays a key role in T-cell antigen receptor(TCR)-linked signal transduction pathways. Association of the TCR with a peptide antigen-bound MHC complex facilitates the interaction of CD4 and CD8 with MHC class II and class I molecules, respectively, and thereby recruits the associated LCK to the vicinity of the TCR/CD3 complex. LCK then phosphorylates tyrosines residues within the immunoreceptor tyrosines-based activation motifs (ITAMs) in the cytoplasmic tails of the TCRgamma chains and CD3 subunits, initiating the TCR/CD3 signaling pathway. In addition, contributes to signaling by other receptor molecules. Associates directly with the cytoplasmic tail of CD2, and upon engagement of the CD2 molecule, LCK undergoes hyperphosphorylation and activation. Also plays a role in the IL2 receptor-linked signaling pathway that controls T-cell proliferative response. Binding of IL2 to its receptor results in increased activity of LCK. Is expressed at all stages of thymocyte development and is required for the regulation of maturation events that are governed by both pre-TCR and mature alpha beta TCR
Neurogenic locus notch homolog protein 1 (NOTCH1, UniProt P46531). Functions as a receptor for membrane-bound ligands Jagged1, Jagged2 and Delta1 to regulate cell-fate determination. Upon ligand activation through the released notch intracellular domain (NICD) it forms a transcriptional activator complex with RBP-J kappa and activates genes of the enhancer of split locus. Affects the implementation of differentiation, proliferation and apoptotic programs. May be important for normal lymphocyte function. In altered form, may contribute to transformation or progression in some T-cell neoplasms. Involved in the maturation of both CD4+ and CD8+ cells in the thymus. May be important for follicular differentiation and possibly cell fate selection within the follicle. During cerebellar development, may function as a receptor for neuronal DNER and may be involved in the differentiation of Bergmann glia
Phosphatidylinositol 3-kinase regulatory subunit alpha (PIK3R1, UniProt P27986). Binds to activated (phosphorylated) protein-Tyr kinases, through its SH2 domain, and acts as an adapter, mediating the association of the p110 catalytic unit to the plasma membrane. Necessary for the insulin-stimulated increase in glucose uptake and glycogen synthesis in insulin-sensitive tissues